GRAP: pathway-derived functional interactions
Reactome functional interaction network. Organism: Homo sapiens.

- GRAP is functionally linked, without direction, to [same complex, shared input] KIT, KITLG.